YAE1 (SGD:S000003828)
Organism: Saccharomyces cerevisiae S288C
Type: Gene Ontology causal activity model

Annotated activities:
- YAE1 acts in protein maturation (input RLI1) [mutant phenotype: PMID 26182403]
Other statements:
- YAE1 (contributes to protein-macromolecule adaptor activity (input cytosolic [4Fe-4S] assembly targeting complex; input RIA1)) [direct assay: PMID 26182403]
- YAE1 (located in cytoplasm) [high throughput direct assay: PMID 14562095]
- YAE1 (located in nucleus) [high throughput direct assay: PMID 14562095]
- YAE1 (part of Yae1-Lto1 complex) [direct assay: PMID 26182403]